Possible Homo sapiens genes, matched automatically to the figure's text: CGAS, TBK1, IRF3

Caption: A model of DENV‐mediated activation of the cytosolic DNA‐sensing pathway in DCs. Schema showing DENV‐mediated activation of the cytosolic DNA‐sensing pathway through induction of mitochondrial dysfunction. Upon DENV infection in DCs, RIG‐I directly recognizes viral RNA and activates IFN production through interaction with mitochondrial adaptor IPS‐1. DENV infection also triggers a mitochondrial damage response via induction of reactive oxygen species, resulting in mitochondrial DNA release in the cytoplasm that in turn stimulates signal activation via the cGAS/STING axis. As shown in Figure 2, DENV NS2B/NS3 protease and NS2B protease co‐factor alone may directly target STING and cGAS, thus suppressing their signal activation. Abbreviations: ROS, reactive oxygen species.
Paper: Cytosolic DNA‐sensing immune response and viral infection. Takayuki Abe, et al. Microbiol Immunol. 2019 Feb;63(2):51-64. PMC7168513, F4
Pathway figure: DENV‐mediated activation of the cytosolic DNA‐sensing pathway in DCs
